Caption: A simplified scheme illustrating metabolic fates of tryptophan and potential consequences of imbalance in its turnover. Kynurenine pathway is the major route for tryptophan metabolism in most mammalian tissues (the metabolites within the scope of this paper are inside a blue box). KYNA is an agonist of aryl hydrocarbon receptor (AhR) and functions as an ROS scavenger and suppresses inflammatory response. A shift toward 3-HK and NAD+ production enhances inflammation.
Paper: Tryptophan and Kynurenine Pathway Metabolites in Animal Models of Retinal and Optic Nerve Damage: Different Dynamics of Changes. Michal Fiedorowicz, et al. Front Physiol. 2019;10:1254. PMC6781742, F7
Pathway figure: A simplified scheme illustrating metabolic fates of tryptophan and potential consequences of imbalance in its turnover
